# Lactosylceramide
KEGG glycan G00092
Also called: LacCer; CD17; (Gal)1 (Glc)1 (Cer)1

## Properties
Mass: 324.3 (Cer)
Composition: (Gal)1 (Glc)1 (Cer)1

## Reactions
CMP-N-acetylneuraminate + Lactosylceramide <=> CMP + GM3 (R05937, EC 2.4.3.9)
UDP-N-acetyl-D-galactosamine + Lactosylceramide <=> UDP + GA2 (R05938, EC 2.4.1.92)
UDP-D-galactose + Lactosylceramide <=> UDP + Globotriaosylceramide (R05960, EC 2.4.1.228)
H2O + Globotriaosylceramide <=> D-Galactose + Lactosylceramide (R05961, EC 3.2.1.22, 3.2.1.47)
UDP-N-acetyl-D-glucosamine + Lactosylceramide <=> UDP + Lc3Cer (R05971, EC 2.4.1.206)
Lactosylceramide + N-Acetylneuraminate <=> GM3 + H2O (R05999, EC 3.2.1.18)
GA2 + H2O <=> Lactosylceramide + N-Acetyl-D-galactosamine (R06001, EC 3.2.1.52)
Lactosylceramide + H2O <=> Glucosylceramide + D-Galactose (R06099, EC 3.2.1.23)
Lactosylceramide + CMP-N-acetylneuraminate <=> GM3 + CMP (R06121, EC 2.4.3.1)
McOse3Cer + H2O <=> Lactosylceramide + D-Galactose (R06136)
Glucosylceramide + UDP-D-galactose <=> Lactosylceramide + UDP (R06276, EC 2.4.1.274)

## Pathways
Glycosphingolipid biosynthesis - lacto and neolacto series (map00601)
Glycosphingolipid biosynthesis - globo and isoglobo series (map00603)
Glycosphingolipid biosynthesis - ganglio series (map00604)

## Modules
Glycosphingolipid biosynthesis, globo-series, LacCer => Gb4Cer (M00068)
Glycosphingolipid biosynthesis, ganglio series, LacCer => GT3 (M00069)
Glycosphingolipid biosynthesis, lacto-series, LacCer => Lc4Cer (M00070)
Glycosphingolipid biosynthesis, neolacto-series, LacCer => nLc4Cer (M00071)

## Networks
Sphingolipid degradation (nt06014)
Blood group carbohydrate antigen biosynthesis (nt06035)

## Classification
CD molecules > Carbohydrates
Lipids > SP  Sphingolipids > SP05 Neutral glycosphingolipids > SP0501 Simple Glc series

## Comment
Same as: C01290

## Cross-references
CCSD
83 84 2309 3311 3312 3314 4656 4728 5270 5511 5721 7517 9378 9972 10020 10305 11327 11408 11611 11640 11800 12377 14422 14495 14875 15723 15901 16352 16402 16459 16571 16867 17112 17685 17711 18546 18588 19340 20904 22110 23020 24110 24125 24437 24647 24765 24980 24987 25039 25254 25319 25327 25415 25635 25918 26178 26266 26397 26587 26596 26613 26735 27272 27460 27539 27631 27665 27667 27668 28496 28551 28993 29095 29267 29288 29400 29413 29704 29910 29959 29988 30832 30871 31629 31689 31974 32046 32547 32590 32592 32679 32729 32736 32739 32888 32927 33058 33106 33184 33203 33206 33244 33403 33465 33524 33586 33673 33711 33807 33894 34168 34751 35120 35270 35315 35363 35552 35591 35920 35948 35993 36113 36144 36163 36217 36282 36460 36581 36643 36655 36859 36981 36986 36990 36997 37006 37051 37061 37074 37089 37243 37260 37401 37603 37838 38058 38087 38089 38110 38140 38537 38674 39382 39519 39662 40781 40815 41776 41868 41900 42042 42730 42915 42981 43024 43460 43579 43795 44037 44063 44081 44242 44498 44962 44991 45299 45662 46197 46400 46801 46839 47203 47380 47423 47598 47631 47659 47700 47736 47855 48195 48203 48252 48376 48600 48901 49326 49446 49510 50270
GlyTouCan: G84224TW
LIPIDMAPS: LMSP0501AB00
JCGGDB: JCGG-STR001961
LipidBank: GSG1147
GlycoEpitope: EP0068 EP0078

## References
Larson G et al. Degradation of human intestinal glycosphingolipids by extracellular glycosidases from mucin-degrading bacteria of the human fecal flora. J Biol Chem 263:10790-8 (1988) PMID:3392043
Wu AM. Carbohydrate structural units in glycoproteins and polysaccharides as important ligands for Gal and GalNAc reactive lectins. J Biomed Sci 10:676-88 (2003) PMID:14631106
Holmes EH et al. Synthesis of type 1 and 2 lacto series glycolipid antigens in human colonic adenocarcinoma and derived cell lines is due to activation of a normally unexpressed beta 1----3N-acetylglucosaminyltransferase. J Biol Chem 262:15649-58 (1987) PMID:2960671
Ideo H et al. Galectin-4 binds to sulfated glycosphingolipids and carcinoembryonic antigen in patches on the cell surface of human colon adenocarcinoma cells. J Biol Chem 280:4730-7 (2005) PMID:15546874
